A drug

[Efficacy]
* Antidiarrheal

[Class]
* Gastrointestinal agent
* DG01975  Agents for peptic ulcer
* DG01954  Antacid
* DG01680  Aluminum compounds antacid

Name of this drug: Natural aluminum silicate (JP18)
KEGG drug D03237
Also called: Aluminum silicate, natural (JAN); Adsorbin (TN)

[Classification]
* Therapeutic category of drugs in Japan > 2  Agents affecting individual organs > 23  Digestive organ agents > 234  Antacids > 2343  Aluminum-containing agents
* Risk category of Japanese OTC drugs > Second-class OTC drugs > Inorganic and organic chemicals > Aluminum silicate
* Risk category of Japanese OTC drugs > Third-class OTC drugs > Inorganic and organic chemicals > Synthetic aluminum silicate
* Drug groups > Gastrointestinal agent > DG01975  Agents for peptic ulcer > DG01954  Antacid > DG01680  Aluminum compounds antacid > DG01872  Aluminum silicate
* Drugs listed in the Japanese Pharmacopoeia > Chemicals

[Comment]
* Therapeutic category: 2343
* Chemical structure group: DG01872
* Product (DG01872): D03237<JP>

[Cross-references]
* CAS: 12141-46-7
* PubChem: 17397390
